MNXR120092: reaction in the MetaNetX namespace

Reaction: NADH (MNXM10) + 2-hydroxycanthaxanthin (MNXM147728) + H(+) (MNXM1) + O2 (MNXM735438) = 2,2'-dihydroxycanthaxanthin (MNXM147701) + NAD(+) (MNXM8) + H2O (WATER)
Mass and charge balanced.
Compounds:
- NADH (MNXM10; chebi:57945), C21H27N7O14P2, charge -2, SMILES NC(=O)C1=CN([C@@H]2O[C@H](COP(=O)([O-])OP(=O)([O-])OC[C@H]3O[C@@H](N4C=NC5=C4N=CN=C5N)[C@H](O)[C@@H]3O)[C@@H](O)[C@H]2O)C=CC1
- 2-hydroxycanthaxanthin (MNXM147728; metacycM:CPD-17660), C40H52O3, charge 0, SMILES CC1=C(/C=C/C(C)=C/C=C/C(C)=C/C=C/C=C(C)/C=C/C=C(C)/C=C/C2=C(C)C(=O)C[C@H](O)C2(C)C)C(C)(C)CCC1=O
- H(+) (MNXM1; mnx:PROTON), H, charge 1, SMILES [H+]
- O2 (MNXM735438; chebi:15379), O2, charge 0, SMILES O=O
- 2,2'-dihydroxycanthaxanthin (MNXM147701; metacycM:CPD-17661), C40H52O4, charge 0, SMILES CC1=C(/C=C/C(C)=C/C=C/C(C)=C/C=C/C=C(C)/C=C/C=C(C)/C=C/C2=C(C)C(=O)C[C@H](O)C2(C)C)C(C)(C)[C@@H](O)CC1=O
- NAD(+) (MNXM8; chebi:57540), C21H26N7O14P2, charge -1, SMILES NC(=O)C1=CC=C[N+]([C@@H]2O[C@H](COP(=O)([O-])OP(=O)([O-])OC[C@H]3O[C@@H](N4C=NC5=C4N=CN=C5N)[C@H](O)[C@@H]3O)[C@@H](O)[C@H]2O)=C1
- H2O (WATER; mnx:WATER), H2O, charge 0, SMILES [H]O[H]
EC numbers: 1.14.13

The same reaction in each source database:
- MetaCyc RXN-16443: 2-hydroxycanthaxanthin + NADH + H+ + dioxygen => 2,2'-dihydroxycanthaxanthin + NAD+ + H2O
- ModelSEED rxn42043: NADH + O2 + H+ + 2-hydroxycanthaxanthin = H2O + NAD + 2,2'-dihydroxycanthaxanthin
